Geranylgeranyl diphosphate biosynthesis in Saccharolobus solfataricus (strain ATCC 35092 / DSM 1617 / JCM 11322 / P2) (Sulfolobus solfataricus)

Class: Isoprenoid biosynthesis

Sub-pathway: geranylgeranyl diphosphate from farnesyl diphosphate and isopentenyl diphosphate
Step 1 of 1: Geranylgeranyl diphosphate synthase, gene gds (SSO0061), UniProt P95999, EC 2.5.1.29
  isopentenyl diphosphate + (2E,6E)-farnesyl diphosphate = (2E,6E,10E)-geranylgeranyl diphosphate + diphosphate [RHEA:17653]
  Cofactors: Mg(2+)
